Sco-GEM: D-Arginine and D-ornithine metabolism
Organism: Streptomyces coelicolor A3(2)
2 reactions and 1 gene.
The model file names no subsystems; reactions are grouped by the subsystem or pathway that their identifiers have in BiGG, VMH, KEGG or MetaCyc, so a group may be only a fragment of its pathway.

reaction | equation | compartment | EC | gene rule | PMID
DARGO: D-Arginine:oxygen oxidoreductase (deaminating) | D-arginine + H2O + O2 <=> 5-guanidino-2-oxopentanoate + Hydrogen peroxide + Ammonium | cytoplasm | 1.4.3.3 | G_SCO6740 | -
DORNO: D-Ornithine:oxygen oxidoreductase (deaminating) | H2O + O2 + D-ornithine <=> 5-amino-2-oxopentanoate + Hydrogen peroxide + Ammonium | cytoplasm | 1.4.3.3 | G_SCO6740 | -